Amino Acids (Tyrosine) in Methanothermobacter thermautotrophicus str. Delta H
Subsystem of Casini2022 - genome scale metabolic model (iMTD22IC) of Methanothermobacter thermautotrophicus Delta H (BioModels MODEL2211290001), a genome-scale metabolic model of Methanothermobacter thermautotrophicus str. Delta H. It holds 4 reactions and 6 genes.

- ATP + Coenzyme A, CoA-SH + 4-Hydroxyphenylacetate (cytosol) → AMP + Diphosphate + 4-Hydroxyphenylacetyl-CoA + 2 Intracellular proton, H+_c in the cytosol. Phenylacetate-CoA ligase (hydroxyphenylacetate) (EC 6.2.1.-), encoded by ISG35_08890 or ISG35_00720.
- 3-(4-Hydroxyphenyl)pyruvate, HPP + Coenzyme A, CoA-SH + oxidized ferredoxin ⇌ carbon dioxide + Intracellular proton, H+_c + reduced ferredoxin + 4-Hydroxyphenylacetyl-CoA in the cytosol. IorAB: Indolepyruvate oxidoreductase (hydroxyphenypyruvate), encoded by ISG35_08875 and ISG35_08880.
- NAD+ + Prephenate ⇌ 3-(4-Hydroxyphenyl)pyruvate, HPP + carbon dioxide + NADH in the cytosol. PDH: Prephenate dehydrogenase (EC 1.3.1.12), encoded by ISG35_07860.
- 3-(4-Hydroxyphenyl)pyruvate, HPP + L-Glutamate ⇌ 2-Oxoglutarate + L-Tyrosine in the cytosol. Tyrosine transaminase (EC 2.6.1.5), encoded by ISG35_09085.

Genes: ISG35_08875, ISG35_08880, ISG35_08890, ISG35_00720, ISG35_09085, ISG35_07860